# Picrasin E
KEGG compound C17052

## Properties
Formula: C22H30O7
Exact mass: 406.1992
Mol weight: 406.47

## Classification
Phytochemical compounds > Terpenoids > Triterpenoids (C30) > Dammarenes

## Cross-references
CAS: 33204-38-5
PubChem: 96023530
ChEBI: 80892
J-GLOBAL: J34.259I
